Ortholog: exopolysaccharide glucosyl ketal-pyruvate-transferase
KEGG ortholog K21154
Symbol: pssM
EC: 2.5.1.98

Pathways:
Exopolysaccharide biosynthesis (map00543)
